Pathway: acetyl-CoA biosynthesis
Organism: Methanosarcina mazei (strain ATCC BAA-159 / DSM 3647 / Goe1 / Go1 / JCM 11833 / OCM 88) (Methanosarcina frisia)

Class: Metabolic intermediate biosynthesis

Sub-pathway: acetyl-CoA from acetate
Step 1 of 2: Acetate kinase, gene ackA (MM_0495), UniProt P0CW05, EC 2.7.2.1
  acetate + ATP = acetyl phosphate + ADP [RHEA:11352]
  Cofactors: Mg(2+), Mn(2+)
  Location: Cytoplasm
  Function: Catalyzes the formation of acetyl phosphate from acetate and ATP. Can also catalyze the reverse reaction.
  Evidence for the pathway: by sequence model
